Relations of Homo sapiens PPP4R3B in Comparative Toxicogenomics Database, through Pathway Commons
Gene-to-gene relations here were derived automatically, often by joining two papers through a shared chemical. They need not mean that one gene acts on the other.

PPP4R3B has its expression controlled by NOG [PMID 27188386].
PPP4R3B is affected by (-)-demecolcine [PMID 23649840]; 2,2',4,4'-Tetrabromodiphenyl ether [PMID 31675489]; 2,3,7,8-tetrachlorodibenzodioxine [PMID 19684285, 34747641]; 2,4,6-tribromophenol [PMID 31675489]; 2,4-dibromophenyl 2,4,6-tribromophenyl ether [PMID 31675489]; 2-methylcholine [PMID 21179406]; FR900359 [PMID 37730182]; Lactic Acid [PMID 30851411]; Resveratrol [PMID 23557933]; Vincristine [PMID 23649840]; acrolein [PMID 32699268]; afimoxifene [PMID 21233418]; aflatoxin B1 [PMID 27153756]; alpha-pinene [PMID 32699268]; atrazine [PMID 22378314]; bisphenol A [PMID 20678512, 25181051, 31601247, 31675489]; butanal [PMID 26079696]; caffeine [PMID 35688186]; cobalt dichloride [PMID 19376846]; copper(II) sulfate [PMID 19549813]; crocidolite asbestos [PMID 18687144]; cycloheximide [PMID 19684285]; cyclosporin A [PMID 20106945]; decabromodiphenyl ether [PMID 31675489]; dicrotophos [PMID 28302478].
PPP4R3B is affected by dorsomorphin [PMID 27188386]; doxorubicin [PMID 29803840]; estrogen [PMID 21233418]; ethyl methanesulfonate [PMID 23649840]; formaldehyde [PMID 23649840]; hydrogen peroxide [PMID 18951874]; irinotecan [PMID 18927307]; methylmercury chloride [PMID 28001369]; ozone [PMID 32699268]; paracetamol [PMID 21420995]; phenylmercury acetate [PMID 26272509, 27188386]; sunitinib [PMID 31533062]; theophylline [PMID 18951874]; trichostatin A [PMID 24935251, 26272509, 27188386]; valproic acid [PMID 23179753, 25979313, 28001369]; volatile organic compound [PMID 32699268].